Decreased proximal tubular vectorial transport
Key event 1563, AOP-Wiki

Level of organisation: Tissue
Upstream events: Decreased Na/K ATPase activity
Downstream events: Chemical induced Fanconi syndrome

Part of:
- Inhibition of complex I of the electron transport chain leading to chemical induced Fanconi syndrome (AOP 276, as key event)

How it works:
Vectorial transport across the monolayer is the primary function of proximal tubule cells in the nephron. The cells transport both water and solutes via active and secondary active transporters.

How it is measured or detected:
When proximal tubule cells are grown on filter inserts, the volume and composition of the medium in the apical and basolateral compartments can be studied separately to determine variations in a vectorial transport.
Fluorescent dyes can also be used to measure transport across the monolayer either directly (transport of the dye itself) or indirectly (competition with the dye).
A differential measure of the rate of water transport can also be used in this format (Wilmes et al. 2014)

References:
Wilmes, A., L. Aschauer, A. Limonciel, W. Pfaller, and P. Jennings. 2014. “Evidence for a Role of Claudin 2 as a Proximal Tubular Stress Responsive Paracellular Water Channel.” Toxicology and Applied Pharmacology 279(2)